An enzyme

[Reaction]
* CMP-N-acetylneuraminate + N-acetyl-alpha-neuraminyl-(2->3)-beta-D-galactosyl-(1->3)-N-acetyl-D-galactosaminyl-R = CMP + N-acetyl-alpha-neuraminyl-(2->3)-beta-D-galactosyl-(1->3)-[N-acetyl-alpha-neuraminyl-(2->6)]-N-acetyl-D-galactosaminyl-R

[Reactions in KEGG]
* CMP-N-acetylneuraminate + Sialyl T antigen <=> CMP + G00027 (R05914)
* CMP-N-acetylneuraminate + alpha-N-Acetylneuraminyl-2,3-beta-D-galactosyl-1,3-N-acetyl-D-galactosaminyl-R <=> CMP + alpha-N-Acetylneuraminyl-2,3-beta-D-galactose-1,3-(alpha-N-acetylneuraminyl-2,6)-N-acetyl-D-galactosaminyl-R (R04635)
* CMP-N-acetylneuraminate + GM1b <=> CMP + GD1a (R05959)

[Substrates]
* CMP-N-acetylneuraminate; N-acetyl-alpha-neuraminyl-(2->3)-beta-D-galactosyl-(1->3)-N-acetyl-D-galactosaminyl-R

[Products]
* CMP; N-acetyl-alpha-neuraminyl-(2->3)-beta-D-galactosyl-(1->3)-[N-acetyl-alpha-neuraminyl-(2->6)]-N-acetyl-D-galactosaminyl-R

[Pathways]
* Mucin type O-glycan biosynthesis (map00512)
* Glycosphingolipid biosynthesis - ganglio series (map00604)
* Metabolic pathways (map01100)

Name of this enzyme: alpha-N-acetylneuraminyl-2,3-beta-galactosyl-1,3-N-acetylgalactosaminide 6-alpha-sialyltransferase
EC 2.4.3.7
Class: Transferases > Glycosyltransferases > Sialyltransferases
Systematic name: CMP-N-acetylneuraminate:N-acetyl-alpha-neuraminyl-(2->3)-beta-D-galactosyl-(1->3)- N-acetyl-D-galactosaminide galactosamine-6-alpha-N-acetylneuraminyltransferase
Also called: sialyltransferase; cytidine monophosphoacetylneuraminate-(alpha-N-acetylneuraminyl-2,3-beta-galactosyl-1,3)-N-acetylgalactosaminide-alpha-2,6-sialyltransferase; alpha-N-acetylneuraminyl-2,3-beta-galactosyl-1,3-N-acetyl-galactosaminide alpha-2,6-sialyltransferase; SIAT7; ST6GALNAC; (alpha-N-acetylneuraminyl-2,3-beta-galactosyl-1,3)-N-acetyl-galactosaminide 6-alpha-sialyltransferase; CMP-N-acetylneuraminate:(alpha-N-acetylneuraminyl-2,3-beta-D-galactosyl-1,3)-N-acetyl-D-galactosaminide alpha-2,6-N-acetylneuraminyl-transferase

[Comment]
* Attaches N-acetylneuraminic acid in alpha-2,6-linkage to N-acetylgalactosamine only when present in the structure of alpha-N-acetylneuraminyl-(2->3)-beta-galactosyl-(1->3)-N-acetylgalactosaminyl-R, where R may be protein or p-nitrophenol. Not identical with EC 2.4.3.3 alpha-N-acetylgalactosaminide alpha-2,6-sialyltransferase.

[Orthologs]
* N-acetylgalactosaminide alpha-2,6-sialyltransferase (sialyltransferase 7C) (ST6GALNAC3, K03373): human ST6GALNAC3
* N-acetylgalactosaminide alpha-2,6-sialyltransferase (sialyltransferase 7D) (ST6GALNAC4, K03374): human ST6GALNAC4

[History]
* EC 2.4.3.7 created 1984 as EC 2.4.99.7, modified 1986, modified 2004, transferred 2022 to EC 2.4.3.7

[References]
* Bergh ML et al. Biosynthesis of the O-glycosidically linked oligosaccharide chains of fetuin. Indications for an alpha-N-acetylgalactosaminide alpha 2 leads to 6 sialyltransferase with a narrow acceptor specificity in fetal calf liver. J Biol Chem 258:7430-6 (1983) PMID:6190802
